Glutamate metabolism in Mus musculus
Subsystem of iMM1415, a genome-scale metabolic model of Mus musculus. It holds 10 reactions and 13 genes.

reaction | equation | compartment | EC | gene rule | PMID
4-aminobutyrate transaminase, reversible (mitochondrial) | 4-Aminobutanoate + 2-Oxoglutarate <=> L-Glutamate + Succinic semialdehyde | mitochondria | 2.6.1.19 | Abat or Abat | -
Succinate-semialdehyde:NAD+ oxidoreductase, mitochondria | H2O + Nicotinamide adenine dinucleotide + Succinic semialdehyde => 2 H+ + Nicotinamide adenine dinucleotide - reduced + Succinate | mitochondria | 1.2.1.16, 1.2.1.24 | Aldh5a1 or Aldh5a1 | -
Carbamoyl-phosphate synthase (ammonia) (mitochondria | 2 ATP C10H12N5O13P3 + Bicarbonate + Ammonium => 2 ADP C10H12N5O10P2 + Carbamoyl phosphate + 2 H+ + Phosphate | mitochondria | 6.3.4.16, 6.3.5.5 | Cps1 or Cps1 | -
Glutaminase (mitochondrial) | L-Glutamine + H2O => L-Glutamate + Ammonium | mitochondria | 6.3.5.2, 4.3.3.6, 6.3.5.5, 1.4.7.1, 6.3.5.4, 3.5.1.2, 6.3.4.2, 1.4.1.13, 3.5.1.38 | Gls or Gls2 or Gls2 | -
Glutathione oxidoreductase | Oxidized glutathione + H+ + Nicotinamide adenine dinucleotide phosphate - reduced => 2 Reduced glutathione + Nicotinamide adenine dinucleotide phosphate | mitochondria | 1.8.1.7 | Gsr | -
Glutathione oxidoreductase | Oxidized glutathione + H+ + Nicotinamide adenine dinucleotide phosphate - reduced => 2 Reduced glutathione + Nicotinamide adenine dinucleotide phosphate | cytosol | 1.8.1.7 | Gsr | -
L-alanine transaminase | 2-Oxoglutarate + L-Alanine <=> L-Glutamate + Pyruvate | cytosol | 2.6.1.2 | Gpt or Gpt2 | -
Glutamine synthetase | ATP C10H12N5O13P3 + L-Glutamate + Ammonium => ADP C10H12N5O10P2 + L-Glutamine + H+ + Phosphate | cytosol | 6.3.1.2 | Glul or Lgsn | -
Glutamate Decarboxylase | L-Glutamate + H+ => 4-Aminobutanoate + CO2 | cytosol | 4.1.1.15 | Gad1 or Gad2 or Gad1 | -
1 pyrroline 5 carboxylate dehydrogenase  mitochondrial | 1-Pyrroline-5-carboxylate + 2 H2O + Nicotinamide adenine dinucleotide => L-Glutamate + H+ + Nicotinamide adenine dinucleotide - reduced | mitochondria | 1.5.1.12, 1.2.1.88 | Aldh4a1 or Aldh4a1 | -